multiple organisms: enzymatic reactions outside pathways, EC 2.4 (part 1 of 2)

Source: MetaCyc

Reactions (part 1 of 2):
- 2-O-(α-D-glucopyranosyl)-D-glycerate + phosphate <=> α-D-glucopyranose 1-phosphate + (R)-glycerate (EC 2.4.1.352; RXN-18999)
   enzyme: glucosylglycerate phosphorylase [Escherichia coli], encoded by ycjM (b1309); located in cytosol
- β-1,4-D-mannopyranosyl-β-1,4-N-acetyl-D-glucosaminyl-β-1,4-N-acetyl-D-glucosamine + phosphate <=> N,N'-diacetylchitobiose + α-D-mannose 1-phosphate (EC 2.4.1.-; RXN-16018)
   enzyme: β-1,4-D-mannosyl-N,N'-diacetylchitobiose phosphorylase [Bacteroides thetaiotaomicron], encoded by BT_1033
- an α-D-galactoside + lactose <=> globotriose + an alcohol (EC 2.4.1.-; RXN-17829)
   enzyme: α-D-galactoside:lactose galactosyltransferase [Bacteroides fragilis YCH46], encoded by agaBf3S (Q64ZV0)
- UDP-α-D-galactose + core 3 => β-D-galactosyl-(1→3)--N-acetyl-β-D-glucosaminyl-1,3-N-acetyl-α-D-galactosaminyl-R + UDP + H+ (EC 2.4.1.86; RXN-18304)
   enzyme: globotetraosylceramide β-1,3-galactosyltransferase [Homo sapiens], encoded by B3GALT5 (Q9Y2C3)
- CMP-N-acetyl-β-neuraminate + a β-D-galactoside => an N-acetyl-α-neuraminyl-2,6-β-D-galactosyl-R + CMP + H+ (EC 2.4.3.1; RXN-18268)
   enzyme: β-galactoside α-2,6-sialyltransferase [Homo sapiens], encoded by ST6GAL1 (P15907); located in membrane, Golgi apparatus
- UDP-α-D-glucose + a 2'-hydroxy-β-oxodihydrochalcone => a 3'-(β-D-glucopyranosyl)-2'-hydroxy-β-oxodihydrochalcone + UDP + H+ (EC 2.4.1.360; RXN-18732)
   enzyme: 2-hydroxyflavanone 3-C-glucosyltransferase, gene not recorded (protein flavonoid C-glucosyltransferase)
   enzyme: 2-hydroxyflavanone 3-C-glucosyltransferase [Fagopyrum esculentum], encoded by UGT708C1 (A0A0A1HA03)
   enzyme: 2-hydroxyflavanone 3-C-glucosyltransferase [Oryza sativa], encoded by CGT (Pi2_C101A51.16)
   enzyme: 2-hydroxyflavanone C-glucosyltransferase [Citrus japonica], encoded by CGT
- UDP-α-D-glucose + (20S)-ginsenoside Rg3 => ginsenoside Rd + UDP + H+ (EC 2.4.1.363; RXN-19704)
   enzyme: (20S)-ginsenoside Rg3 20-O-glucosyltransferase [Panax ginseng], encoded by UGTPg101 (A0A0K0PVM5), UGT71A27 (A0A0A7HB61)
- melibiose + galactinol <=> manninotriose + myo-inositol (EC 2.4.2.-; RXN-8433)
   enzyme: α-D-galactosyl-(1-3)-1D-myo-inositol:melibiose galactosyltransferase, gene not recorded (protein stachyose synthase)
- a peptidoglycan with (L-alanyl-γ-D-glutamyl-L-lysyl-D-alanyl-D-alanine) pentapeptide + ditrans,octacis-undecaprenyldiphospho-N-acetyl-(N-acetyl-β-D-glucosaminyl)muramoyl-L-alanyl-γ-D-glutamyl-L-lysyl-D-alanyl-D-alanine => di-trans,octa-cis-undecaprenyl diphosphate + a peptidoglycan with (L-alanyl-γ-D-glutamyl-L-lysyl-D-alanyl-D-alanine) pentapeptide (EC 2.4.1.129; RXN-15521)
   enzyme: Monofunctional glycosyltransferase [Staphylococcus aureus], encoded by mgt (SAOUHSC_02012)
   enzyme: peptidoglycan glycosyltransferase [Staphylococcus aureus], encoded by pbp2 (Q9R744)
- UDP-α-D-galactose + a 1,2-diacyl-3-O-(α-D-glucopyranosyl)-sn-glycerol => a 1,2-diacyl-3-O-(α-D-galactopyranosyl-(1→2)-O-α-D-glucopyranosyl)-sn-glycerol + UDP + H+ (EC 2.4.1.-; RXN-18054)
   enzyme: α-galactosylglucosyldiacylglycerol synthase [Streptococcus pneumoniae], encoded by cpoA (spr0981); activated by an L-1-phosphatidyl-sn-glycerol
- UDP-α-D-galactose + cholate => β-D-galactosyl-cholate + UDP (EC 2.4.1.M19; RXN-18317)
   enzyme: cholate β-D-galactosyltransferase [Homo sapiens], encoded by UGT8 (Q16880); located in endoplasmic reticulum membrane
- UDP-α-D-glucose + cholesterol => cholesteryl-α-D-glucoside + UDP + H+ (EC 2.4.1.-; RXN-18283)
   enzyme: cholesterol α-glucosyltransferase [Helicobacter pylori], encoded by CHLαGcT (O25175); located in inner membrane (sensu Gram-negative Bacteria)
- CMP-N-acetyl-β-neuraminate + a type 3 histo-blood group antigen precursor disaccharide => an N-acetyl-α-neuraminyl-(2->3)-β-D-galactosyl-(1->3)-N-acetyl-α-D-galactosaminyl-R + CMP + H+ (EC 2.4.3.4; 2.4.99.3-RXN)
   enzyme: CMP-N-acetylneuraminate:type 3 precursor disaccharide α-2,3-sialyltransferase [Homo sapiens], encoded by ST3GAL1 (Q11201); located in membrane, Golgi apparatus
   enzyme: CMP-N-acetylneuraminate-beta-1,4-galactoside alpha-2,3-sialyltransferase [Homo sapiens], encoded by ST3GAL3 (Q11203); located in membrane, Golgi apparatus
   enzyme: CMP-N-acetylneuraminate-beta-galactosamide-alpha-2,3-sialyltransferase 2 [Homo sapiens], encoded by ST3GAL2 (Q16842); located in membrane, Golgi apparatus
- an NDP-α-D-glucose + 3-phospho-D-glycerate <=> 2-O-(α-D-glucopyranosyl)-3-phospho-D-glycerate + a nucleoside diphosphate + H+ (EC 2.4.1.266; RXN-8851)
   enzyme: glucosyl-3-phosphoglycerate synthase, gene not recorded (protein glucosyl-3-phosphoglycerate synthase subunit); activated by Mg2+ (allosteric)
   enzyme: a NDP-glucose glucosyl-3-phosphoglycerate synthase [Persephonella marina], encoded by gpgS
- maltohexaose + phosphate => maltopentaose + α-D-glucopyranose 1-phosphate (EC 2.4.1.1; RXN-14285)
   enzyme: maltodextrin phosphorylase [Escherichia coli], encoded by malP (b3417); located in cytosol
- a long-linear α-D-glucan + α-D-glucopyranose <=> 2 short 1,4-α-D-glucan (EC 2.4.1.25; RXN-1828)
   enzyme: 4-α-D-glucanotransferase, gene not recorded
   enzyme: α-1,4-glucanotransferase [Arabidopsis thaliana], encoded by DPE1 (At5g64860)
   enzyme: 4-alpha-glucanotransferase [Solanum tuberosum], encoded by DPE1
- GDP-β-L-fucose + a VIM-2 epitope => a difucosylated sialylated Lewis x epitope + GDP + H+ (EC 2.4.1.152; RXN-18261)
   enzyme: VIM-2 3α-fucosyltransferase [Homo sapiens], encoded by FUT6 (P51993); located in membrane, extracellular space, Golgi apparatus
- a (3R)-3-hydroxyacyl-[acyl-carrier protein] + coenzyme A => a 2,3,4-saturated (3R)-3-hydroxyacyl-CoA + a soluble [acyl-carrier protein] (EC 2.4.1.-; RXN-11785)
   enzyme: 3-hydroxyacyl-CoA-acyl carrier protein transferase [Pseudomonas putida], encoded by phaG (PP_1408); cofactors: Mg2+
- UDP-α-D-glucose + 7-hydroxyflavone => 7-O-β-D-glucosyl-7-hydroxyflavone + UDP + H+ (EC 2.4.1.-; RXN-8355)
   enzyme: 7-hydroxyflavone-glucosyltransferase, gene not recorded (protein UDP-glucose:flavonol-3-O-glycoside-7-O-glucosyltransferase)
   enzyme: enzyme [Arabidopsis thaliana], encoded by UGT73C6 (UGT73C6)
- UDP-β-L-arabinofuranose + a [protein]-trans-4-hydroxy-L-proline => a [protein]-trans-4-(β-L-arabinofuranosyl)oxy-L-proline + UDP + H+ (EC 2.4.2.58; RXN-15011)
   enzyme: hydroxyproline O-arbinofuranose transferase [Arabidopsis thaliana], encoded by HPAT1 (At5g25265); located in Golgi apparatus
- GDP-α-D-mannose + a (1→2)-β-D-mannan oligosaccharide => a (1→2)-β-D-mannan oligosaccharide + GDP (EC 2.4.1.374; RXN-20951)
   enzyme: beta-1,2-mannooligosaccharide synthase [Leishmania major strain Friedlin], encoded by MPT1
- UDP-α-D-glucose + (-)-epicatechin => (-)-epicatechin-3'-O-glucoside + UDP + H+ (EC 2.4.1.M12; RXN-17697)
   enzyme: epicatechin-specific glucosyltransferase [Medicago truncatula], encoded by UGT72L1 (B5SX65)
- UDP-α-D-glucose + cholesterol => UDP + cholesteryl-β-D-glucoside + H+ (EC 2.4.1.173; RXN-12127)
   enzyme: cholesterol glucosyltransferase [Arabidopsis thaliana], encoded by UGT80A2 (At3g07020); located in plasma membrane (sensu Viridiplantae)
- UDP-α-D-galactose + sucrose <=> H+ + UDP + loliose (EC 2.4.1.-; RXN-9934)
   enzyme: loliose synthase, gene not recorded
   enzyme: enzyme [Lolium perenne], encoded by lolS
- D-cellobiose + phosphate <=> α-D-glucopyranose 1-phosphate + D-glucopyranose (EC 2.4.1.20; CELLOBIOSE-PHOSPHORYLASE-RXN)
   enzyme: cellobiose phosphorylase [Clostridium thermocellum], encoded by cbp (Q8VP44)
- UDP-α-D-glucose + 4-coumarate => 4-O-β-D-glucosyl-4-hydroxycinnamate + UDP + H+ (EC 2.4.1.126; 2.4.1.126-RXN)
   enzyme: 4-coumarate glucosyltransferase [Nicotiana tabacum], encoded by TOGT1 (Q9AT54)
- 2 UDP-α-D-glucose + zeaxanthin => zeaxanthin bis(β-D-glucoside) + 2 UDP + 2 H+ (EC 2.4.1.276; RXN-12230)
   enzyme: zeaxanthin glucosyltransferase [Pantoea agglomerans], encoded by crtX (Q47843); located in membrane
- UDP-α-D-glucose + 1,1'-bis-valienamine => validienamycin + UDP + H+ (EC 2.4.1.338; RXN-17382)
   enzyme: 1,1´-bis-valienamine glucosyltransferase [Streptomyces hygroscopicus], encoded by vldK (SHJG_0282); cofactors: Mg2+
- maltopentaose + D-glucopyranose <=> maltotetraose + maltose (EC 2.4.1.25; RXN-14260)
   enzyme: amylomaltase [Escherichia coli], encoded by malQ (b3416); inhibited by D-glucopyranose; located in cytosol
- UDP-α-D-galactose + D-glucopyranose => lactose + UDP + H+ (EC 2.4.1.22; LACTOSE-SYNTHASE-RXN)
   enzyme: lactose synthase [Homo sapiens], encoded by B4GALT2 (O60909); located in membrane, Golgi apparatus
   enzyme: lactose synthase [Homo sapiens], encoded by B4GALT1 (P15291) + LALBA (P00709); cofactors: Ca2+, Zn2+; located in membrane, Golgi apparatus
- 2 UDP-α-D-galactofuranose + α-L-rhamnopyranosyl-(1→3)-N-acetyl-α-D-glucosaminyl-diphospho-trans,octacis-decaprenol => β-D-galactofuranosyl-(1→5)-β-D-galactofuranosyl-(1→4)-α-L-rhamnopyranosyl-(1→3)-N-acetyl-α-D-glucosaminyl-diphospho-trans,octacis-decaprenol + 2 UDP + 2 H+ (EC 2.4.1.287; RXN-13597)
   enzyme: Galactofuranosyltransferase GlfT1 [Mycobacterium tuberculosis], encoded by glfT1 (Rv3782)
- NADP+ + nicotinate => nicotinate-adenine dinucleotide phosphate + nicotinamide (EC 2.4.99.20; RXN-13973)
   enzyme: nicotinate-adenine dinucleotide phosphate synthase [Homo sapiens], encoded by CD38 (P28907)
- UDP-α-D-glucose + (heptosyl)2-Kdo2-lipid A <=> H+ + glucosyl-(heptosyl)2-Kdo2-lipid A + UDP (EC 2.4.1.M73; RXN0-5120)
   enzyme: lipopolysaccharide glucosyltransferase [Escherichia coli], encoded by waaG (b3631); inhibited by Ni2+, Co2+, Zn2+, Mg2+, Ca2+, Cu2+
- octyl α-D-glucopyranoside + UDP-α-D-galactofuranose => H+ + octyl β-1,6-D-galactofuranosyl-α-D-glucopyranoside + UDP (EC 2.4.1.-; RXN0-5210)
   enzyme: β-1,6-galactofuranosyltransferase [Escherichia coli], encoded by wbbI (b2034); located in cytosol
- a diphthamide-[translation elongation factor 2] + NAD+ => N-(ADP-D-ribosyl)diphthamide-[translation elongation factor 2] + nicotinamide (EC 2.4.2.36; RXN-11372)
   enzyme: NAD-dependent ADP-ribosyltransferase, gene not recorded (protein activated exotoxin A)
   enzyme: NAD(+)--diphthamide ADP-ribosyltransferase, gene not recorded (protein diphtheria toxin fragment A)
   enzyme: NAD(+)--diphthamide ADP-ribosyltransferase [Corynephage beta], encoded by tox
   enzyme: NAD(+)--diphthamide ADP-ribosyltransferase [Pseudomonas aeruginosa], encoded by toxA
- dTDP-β-L-vancosamine + devancosaminyl-vancomycin => vancomycin + dTDP + H+ (EC 2.4.1.322; RXN-15235)
   enzyme: desvancosaminyl-vancomycin vancosaminetransferase [Amycolatopsis orientalis], encoded by gtfD (Q9AFC7)
- β-D-galactosyl-(1->4)-L-rhamnose + phosphate <=> L-rhamnopyranose + α-D-galactose 1-phosphate (EC 2.4.1.247; RXN-10755)
   enzyme: β-D-galactosyl-(1->4)-L-rhamnose phosphorylase [Clostridium phytofermentans], encoded by Cphy_1920
- UDP-α-D-galactofuranose + β-D-Galf-(1→6)-α-D-Man-(1→6)-α-D-Man-[protein] => β-D-Galf-(1→5)-β-D-Galf-(1→6)-α-D-Man-(1→6)-α-Man-[protein] + UDP + H+ (EC 2.4.1.M27; RXN-18816)
   enzyme: O-glycan β-1,5-galactofuranosyltransferase [Aspergillus nidulans], encoded by gfsA (Q5ASQ3); cofactors: Mn2+; located in Golgi membrane
- CMP-N-acetyl-β-neuraminate + an N-acetyl-α-neuraminyl-(2->3)-β-D-galactosyl-(1->3)-N-acetyl-α-D-galactosaminyl-R => an N-acetyl-α-neuraminyl-(2->3)-β-D-galactosyl-(1->3)-[(α-N-acetylneuraminyl-(2->6)]-N-acetyl-α-D-galactosaminyl-R + CMP + H+ (EC 2.4.3.7; 2.4.99.7-RXN)
   enzyme: α-N-acetylneuraminyl-2,3-β-galactosyl-1,3-N-acetylgalactosaminide 6-α-sialyltransferase [Homo sapiens], encoded by ST6GALNAC4 (Q9H4F1); located in membrane, Golgi apparatus
- CMP-N-acetyl-β-neuraminate + a ganglioside GM2 => a ganglioside GD2 + CMP + H+ (EC 2.4.3.8; RXN-18284)
   enzyme: ganglioside GM2 α-2,8-sialyltransferase [Homo sapiens], encoded by ST8SIA1 (Q92185); located in membrane, Golgi apparatus
- a nucleoside diphosphate-glucose + D-fructofuranose <=> a nucleoside diphosphate + sucrose + H+ (EC 2.4.1.13; RXN-6222)
   enzyme: sucrose synthase, gene not recorded
   enzyme: sucrose synthase [Arabidopsis thaliana], encoded by SUS2; located in cytosol, plastid
- UDP-α-D-glucose + paromamine => 3''-deamino-3''-hydroxykanamycin C + UDP + H+ (EC 2.4.1.301; RXN-13164)
   enzyme: paromamine glucosyltransferase [Streptomyces kanamyceticus], encoded by kanM2 (Q65CC7)
- sucrose 6F-phosphate + phosphate <=> α-D-glucopyranose 1-phosphate + β-D-fructofuranose 6-phosphate (EC 2.4.1.329; RXN-15605)
   enzyme: sucrose 6F-phosphate phosphorylase [Thermoanaerobacterium thermosaccharolyticum], encoded by spp (Tthe_1921)
- UDP-α-D-glucose + dammarenediol II => (20S)-20-O-β-(D-glucosyl)-3-hydroxydammarene + UDP + H+ (EC 2.4.1.363; RXN-19702)
   enzyme: dammarenediol II 20-O-glucosyltransferase [Panax ginseng], encoded by UGT71A27 (A0A0A7HB61)
- UDP-α-D-glucose + a tetrahydrobiopterin => (6R)-tetrahydrobiopterin-β-D-glucoside + UDP + H+ (EC 2.4.1.-; RXN490-3608)
   enzyme: UDP-glucose:tetrahydrobiopterin glucosyltransferase [Synechococcus elongatus], encoded by BGluT (Q31LX1); activated by Mn2+ (allosteric)
- UDP-N-acetyl-α-D-glucosamine + a {β-D-GlcNAc-(1→2)-[β-D-GlcNAc-(1→4)]-α-D-Man-(1→3)-[β-D-GlcNAc-(1→2)-[β-D-GlcNAc-(1→6)]-α-D-Man-(1→6)]-β-D-Man-(1→4)-β-D-GlcNAc-(1→4)-β-D-GlcNAc}-N-Asn-[protein] => a [(2,4),(2,4,6)]-N-linked glycan + H+ + UDP (EC 2.4.1.201; 2.4.1.201-RXN)
   enzyme: α-1,3-mannosyl-glycoprotein 4-β-N-acetylglucosaminyltransferase [Gallus gallus], encoded by MGAT4C (Q9DGD1); cofactors: Mn2+
- UDP-α-D-galactose + a 2-(2-hydroxyacyl)sphingosine => a 1-(β-D-galactosyl)-2-(2-hydroxyacyl)sphingosine + H+ + UDP (EC 2.4.1.47; 2.4.1.45-RXN)
   enzyme: 2-hydroxyacylsphingosine β-D-galactosyltransferase [Homo sapiens], encoded by UGT8 (Q16880); located in endoplasmic reticulum membrane
- UDP-α-D-glucose + an anthocyanidin 3-O-(4-coumaroyl-α-L-rhamnosyl-(1→6)-β-D-glucoside => an anthocyanidin 3-O-(4-coumaroyl-α-L-rhamnosyl-(1→6)-β-D-glucoside) 5-O-glucoside + UDP + H+ (EC 2.4.1.296; RXN-13964)
   enzyme: anthocyanidin 3-O-coumaroylrutinoside 5-O-glucosyltransferase, gene not recorded
- UDP-α-D-glucose + 13-hydroxydocosanoate => 13-β-D-glucosyloxydocosanoate + UDP + H+ (EC 2.4.1.158; HYDROXYDOCOSANOATE-TRANS-RXN)
   enzyme: UDP-glucose:13-hydroxydocosanoate glucosyltransferase, gene not recorded (protein fatty acid-β-glucosyltransferase); inhibited by sodium chloride
- selaginose + phosphate <=> α,α-trehalose + β-D-glucopyranose 1-phosphate (EC 2.4.1.230; RXN-15358)
   enzyme: selaginose phosphorylase [Thermoanaerobacter brockii], encoded by kojP (Q8L163); inhibited by Hg2+, Pb2+
- maltoheptaose + phosphate => maltohexaose + α-D-glucopyranose 1-phosphate (EC 2.4.1.1; RXN-14286)
   enzyme: maltodextrin phosphorylase [Escherichia coli], encoded by malP (b3417); located in cytosol
- UDP-α-D-galactose + deoxycholate => β-D-galactosyl-deoxycholate + UDP (EC 2.4.1.M19; RXN-18315)
   enzyme: deoxycholate β-D-galactosyltransferase [Homo sapiens], encoded by UGT8 (Q16880); located in endoplasmic reticulum membrane
- CMP-N-acetyl-β-neuraminate + a type 3 histo-blood group antigen precursor disaccharide => β-D-galactosyl-(1->3)-[(2→6)-N-acetyl-α-neuraminyl]-(N-acetyl-D-galactosaminyl)-R + CMP + H+ (EC 2.4.3.3; RXN-15270)
   enzyme: N-acetyl-α-D-galactosaminide α-2,6-sialyltransferase [Homo sapiens], encoded by ST6GALNAC1 (UNQ543/PRO848); located in Golgi apparatus, Golgi membrane
- UDP-α-D-glucose + 13-β-D-glucosyloxydocosanoate => sophorosyloxydocosanoate + UDP + H+ (EC 2.4.1.158; GLUCOSYLOXYDOCOSANOATE-TRANS-RXN)
   enzyme: UDP-glucose:13-glucosyloxydocosanoate glucosyltransferase, gene not recorded (protein fatty acid-β-glucosyltransferase); inhibited by sodium chloride
- UDP-N-acetyl-α-D-galactosamine + an H antigen => an A antigen + UDP + H+ (EC 2.4.1.40; 2.4.1.40-RXN)
   enzyme: H-antigen N-acetyl-α-D-galactosaminyltransferase [Homo sapiens], encoded by ABO-A (P16442); located in Golgi membrane, Golgi apparatus, extracellular space
- GDP-β-L-fucose + Man3GlcNAc4-[protein] => a β-D-GlcNAc-(1→2)-α-D-Man-(1→3)-[β-D-GlcNAc-(1→2)-α-D-Man-(1→6)]-[β-D-Xyl-(1→2)]-β-D-Man-(1→4)-β-D-GlcNAc-(1→4)-[α-L-Fuc-(1→3)]-β-D-GlcNAc}-N-Asn-[protein] + H+ + GDP (EC 2.4.1.214; 2.4.1.214-RXN)
   enzyme: glycoprotein 3-α-L-fucosyltransferase [Arabidopsis thaliana], encoded by FUT12 (At1g49710)
   enzyme: α1,3-fucosyltransferase [Arabidopsis thaliana], encoded by FUT11 (At3g19280)
